Ortholog: GARP family transcription factor, KAN subfamily
KEGG ortholog K28174
Symbol: KAN

Functional classification:
KEGG Orthology (KO) > Brite Hierarchies > Protein families: genetic information processing > Transcription factors
Transcription factors > Eukaryotic type > Helix-turn-helix > Tryptophan clusters Myb, Myb-like factors

Genes in model organisms:
Arabidopsis thaliana (thale cress): AT1G14600, KAN2, AT2G02060, AT2G38300, AT2G40260, AT2G42660, AT4G04555, AT4G04580, AT4G04605, KAN3, KAN, ATS
Oryza sativa japonica (Japanese rice): 107275964, 107276067, 107276474, 112936623, 4328426, 4331498, 4334229, MOF1, 4341235, MPH1, 4344718, RL9, 4349554, 4351260, 4352677, 9266350, 9269134

References:
Kerstetter RA et al. KANADI regulates organ polarity in Arabidopsis. Nature 411:706-9 (2001) PMID:11395775
Ohama N and Yanagisawa S. Role of GARP family transcription factors in the regulatory network for nitrogen and phosphorus acquisition. J Plant Res 137:331-341 (2024) PMID:38190030
